Enzyme: 2-amino-4-deoxychorismate synthase
EC 2.6.1.86
Class: Transferases > Transferring nitrogenous groups > Transaminases
Systematic name: (2S)-2-amino-4-deoxychorismate:2-oxoglutarate aminotransferase
Also called: ADIC synthase; 2-amino-2-deoxyisochorismate synthase; SgcD

Reaction
  (2S)-2-amino-4-deoxychorismate + L-glutamate = chorismate + L-glutamine

Reactions in KEGG
  2-Amino-2-deoxyisochorismate + L-Glutamate <=> Chorismate + L-Glutamine (R08956)

Substrates
  (2S)-2-amino-4-deoxychorismate; L-glutamate

Products
  chorismate; L-glutamine

Pathways
  Phenazine biosynthesis (map00405)
  Biosynthesis of enediyne antibiotics (map01059)
  Metabolic pathways (map01100)
  Biosynthesis of secondary metabolites (map01110)

Comment
  Requires Mg2+. The reaction occurs in the reverse direction to that shown above. In contrast to most anthranilate-synthase I (ASI) homologues, this enzyme is not inhibited by tryptophan. In Streptomyces globisporus, the sequential action of this enzyme and EC 1.3.8.16, 2-amino-4-deoxychorismate dehydrogenase, leads to the formation of the benzoxazolinate moiety of the enediyne antitumour antibiotic C-1027 [1,2]. In certain Pseudomonads the enzyme participates in the biosynthesis of phenazine, a precursor for several compounds with antibiotic activity [3,4].

Orthologs
  2-amino-4-deoxychorismate synthase (sgcD, K20159)
  2-amino-4-deoxychorismate synthase (phzE, K13063)
  2-amino-4-deoxychorismate synthase, glutamine amidotransferase component (sgcD1, K21175)

History
  EC 2.6.1.86 created 2008

References
  Van Lanen SG et al. Biosynthesis of the enediyne antitumor antibiotic C-1027 involves a new branching point in chorismate metabolism. Proc Natl Acad Sci U S A 105:494-9 (2008) PMID:18182490
  Yu L et al. The benzoxazolinate of C-1027 confers intercalative DNA binding. J Am Chem Soc 117:8877-8878 (1995)
  McDonald M et al. Phenazine biosynthesis in Pseudomonas fluorescens: branchpoint from the primary shikimate biosynthetic pathway and role of phenazine-1,6-dicarboxylic acid. J Am Chem Soc 123:9459-60 (2001) PMID:11562236
  Laursen JB and Nielsen J. Phenazine natural products: biosynthesis, synthetic analogues, and biological activity. Chem Rev 104:1663-86 (2004) PMID:15008629
